MIBiG BGC0003255: Pendulipeptide A, Pendulipeptide B

Organism: Pendulispora rubella strain MSr11367 (NCBI taxon 2741070)
Biosynthetic class: NRPS
Locus: CP089983, positions 13201921-13224291. Evidence linking the locus to the compound: Correlation of genomic and metabolomic data [doi:10.1016/j.chempr.2024.04.019]
Annotation: completeness unknown, quality questionable.

Compounds
- Pendulipeptide A: C27H44N4O6, 520.3261 Da; SMILES CC(N[C@H](C(N[C@@H](C(C)C)C(N[C@H](C(N[C@@H](CC1=CC=C(O)C=C1)CO)=O)CC(C)C)=O)=O)C(C)C)=O; structure evidence: NMR [doi:10.1016/j.chempr.2024.04.019]
- Pendulipeptide B: C29H45N5O5, 543.3421 Da; SMILES CC(N[C@H](C(N[C@@H](C(C)C)C(N[C@H](C(N[C@@H](CC1=CNC2=C1C=CC=C2)CO)=O)CC(C)C)=O)=O)C(C)C)=O; structure evidence: NMR [doi:10.1016/j.chempr.2024.04.019]

References: doi:10.1016/j.chempr.2024.04.019